Organism: Staphylococcus epidermidis (strain ATCC 12228 / FDA PCI 1200)

Sub-pathway: formate from pyruvate
Step 1 of 1: Formate acetyltransferase, gene pflB (SE_0214), UniProt Q8CTX6, EC 2.3.1.54
  formate + acetyl-CoA = pyruvate + CoA [RHEA:11844]
  Location: Cytoplasm

Pathway: pyruvate fermentation (fermentation) in Staphylococcus epidermidis (strain ATCC 12228 / FDA PCI 1200).
